Scn11a mouse PMID:31534133
Organism: Mus musculus
Type: Gene Ontology causal activity model

Activities:
1. activity of Scn11a [mutant phenotype: PMID 31534133]
   occurs in: afferent neuron [PMID 31534133]
   part of: response to nitric oxide [PMID 31534133]
2. activity of Scn11a [direct assay: PMID 31534133]
   occurs in: cell body [PMID 31534133]
3. activity of Scn11a [mutant phenotype: PMID 31534133]
   part of: response to xenobiotic stimulus [PMID 31534133]
4. activity of Scn11a [mutant phenotype: PMID 31534133]
   part of: thigmotaxis [PMID 31534133]
5. activity of Scn11a [mutant phenotype: PMID 31534133]
   part of: response to high light intensity [PMID 31534133]
6. activity of Scn11a [mutant phenotype: PMID 31534133]
   part of: response to auditory stimulus [PMID 31534133]
7. activity of Scn11a [mutant phenotype: PMID 31534133]
   part of: calcitonin gene-related peptide receptor signaling pathway [PMID 31534133]
8. activity of Scn11a [mutant phenotype: PMID 31534133]
   part of: mast cell degranulation [PMID 31534133]
9. activity of Scn11a [mutant phenotype: PMID 31534133]
   part of: artery development [PMID 31534133]
10. activity of Scn11a [mutant phenotype: PMID 31534133]
   part of: cAMP/PKA signal transduction [PMID 31534133]
11. activity of Scn11a [mutant phenotype: PMID 31534133]
   part of: action potential initiation [PMID 31534133]

Gene products: Scn11a